Organism: Gallus gallus
Source: miRTarBase
Content: experimentally tested microRNA to target interactions; genes are those of the organism named

Repressed targets with strong evidence (2):
- TGFB2 (transforming growth factor beta 2): Luciferase reporter assay, Western blotting, qRT-PCR; Luciferase reporter assay, Western blotting, qRT-PCR (site ACCAAAAACGAAAACCCAGGUUCAUCAGUGUUAA); PMID 32380777, 32014061
- MAP2K4 (mitogen-activated protein kinase kinase 4): Luciferase reporter assay, Western blotting, qRT-PCR; PMID 32014061

microRNA: gga-miR-200a-3p
